SAH_riboswitch regulon
Comamonas testosteroni KF-1, RegPrecise 3

Biological process: Methionine metabolism
Effector: S-adenosylhomocysteine
Regulator family: RF01057
Regulog: SAH_riboswitch - Comamonadaceae
Regulator type: RNA regulatory element
Size: 4 genes in 2 operons
Method: comparative genomics reconstruction; positions are relative to the first gene's start codon

Regulated operons:
Operon ahcY-COG1189-metF
  Element: CATCCGAGGAGCGTT... at -171 (score 45.2)
  ahcY (CtesDRAFT_4458): Adenosylhomocysteinase (EC 3.3.1.1)
  COG1189 (CtesDRAFT_4459): S-adenosyl-L-methionine-dependent ribosomal RNA methyltransferase
  metF (CtesDRAFT_4460): 5,10-methylenetetrahydrofolate reductase (EC 1.5.1.20)
Operon metH
  Element: CCCCCGAGGAGCGCT... at -145 (score 51.8)
  metH (CtesDRAFT_4006): 5-methyltetrahydrofolate--homocysteine methyltransferase (EC 2.1.1.13)
